Reaction: NADH + Enzyme N6-(lipoyl)lysine = Enzyme N6-(dihydrolipoyl)lysine + NAD(+)
Not balanced or not checked.
Compounds:
- NADH (MNXM10; chebi:57945), C21H27N7O14P2, charge -2, SMILES NC(=O)C1=CN([C@@H]2O[C@H](COP(=O)([O-])OP(=O)([O-])OC[C@H]3O[C@@H](N4C=NC5=C4N=CN=C5N)[C@H](O)[C@@H]3O)[C@@H](O)[C@H]2O)C=CC1
- Enzyme N6-(lipoyl)lysine (MNXM741255; seedM:cpd19171), C8H14NOS2*, charge 0, SMILES [*]NC(=O)CCCCC1CCSS1
- Enzyme N6-(dihydrolipoyl)lysine (MNXM731220; seedM:cpd19172), C8H16NOS2*, charge 0, SMILES [*]NC(=O)CCCCC(S)CCS
- NAD(+) (MNXM8; chebi:57540), C21H26N7O14P2, charge -1, SMILES NC(=O)C1=CC=C[N+]([C@@H]2O[C@H](COP(=O)([O-])OP(=O)([O-])OC[C@H]3O[C@@H](N4C=NC5=C4N=CN=C5N)[C@H](O)[C@@H]3O)[C@@H](O)[C@H]2O)=C1

The same reaction in each source database:
- ModelSEED: NAD + Enzyme N6-(dihydrolipoyl)lysine = NADH + H+ + Enzyme N6-(lipoyl)lysine

Names: enzyme N6-(dihydrolipoyl)lysine:NAD+ oxidoreductase; R07618; dihydrolipoyl dehydrogenase; enzyme N6-(dihydrolipoyl)lysine:NAD+ oxidoreductase; dihydrolipoyl dehydrogenase; R_R07618_m
EC numbers: 1.8.1.4 (dihydrolipoyl dehydrogenase)
Source identifiers: ModelSEED rxn15694, ModelSEED rxn31329
MetaNetX MNXR173530
